CBY_0654 regulon
Clostridium butyricum 5521, RegPrecise 3

Regulator family: GntR/MocR
Regulator locus tag: CBY_0654
Regulog: CBY_0654 - Clostridia-1
Regulator type: Transcription factor
Size: 2 genes in 2 operons
Method: comparative genomics reconstruction; positions are relative to the first gene's start codon

Regulated operons:
- CBY_0653. Site: ATATTGTTT-(3)-ATACAATTT at -92 (score 7.8). Genes: CBY_0653: Pyridoxal phosphate-dependent transferase, major region, subdomain 1.
- CBY_0654. Site: AAATTGTAT-(3)-AAACAATAT at -39 (score 7.8). Genes: CBY_0654: Transcriptional regulator, GntR family domain / Aspartate aminotransferase (EC 2.6.1.1).
